Olfr871 (MGI:MGI:3030705)
Organism: Mus musculus
Type: Gene Ontology causal activity model

Annotated activities:
- Or7h8 acts causally upstream of or within G protein-coupled receptor signaling pathway [PMID 14611657]
- Or7h8 acts causally upstream of or within sensory perception of smell [PMID 14611657]
- Or7h8 has olfactory receptor activity [PMID 14611657]
Other statements:
- Or7h8 (located in membrane) [PMID 14611657]